EC 6.3.2.42: N-acetylaspartylglutamylglutamate synthase

Other names: NAAGS-II; NAAG synthetase II; N-acetylaspartylglutamylglutamate synthetase
Class: Ligases (EC 6.-.-.-) > Forming carbon-nitrogen bonds (EC 6.3.-.-) > Acid--amino-acid ligases (peptide synthases) (EC 6.3.2.-)
Reaction catalysed:
- N-acetyl-L-aspartate + 2 L-glutamate + 2 ATP = N-acetyl-L-aspartyl-L-glutamyl-L-glutamate + 2 ADP + 2 phosphate + 2 H(+)
Rhea reactions: N-acetyl-L-aspartate + 2 L-glutamate + 2 ATP = N-acetyl-L-aspartyl-L-glutamyl-L-glutamate + 2 ADP + 2 phosphate + 2 H(+) (RHEA:40039)
Comments:
- The enzyme, found in mammals, also has the activity of EC 6.3.2.41.
Cofactors recorded on its proteins: Mg(2+) (2), Mn(2+) (2)

Swiss-Prot proteins (2 in 2 organisms):
- Homo sapiens (Human): RIMKLA (Q8IXN7)
- Mus musculus (Mouse): Rimkla (Q6PFX8)
